Vsig1 (MGI:MGI:1926039)
Organism: Mus musculus
Type: Gene Ontology causal activity model

Annotated activities:
- Vsig1 acts causally upstream of or within epithelial cell morphogenesis [mutant phenotype: PMID 21991385]
- Vsig1 acts causally upstream of or within maintenance of gastrointestinal epithelium [mutant phenotype: PMID 21991385]
- Vsig1 has no recorded molecular function [no data found: GO_REF:0000015]
Other statements:
- Vsig1 (located in basolateral plasma membrane) [direct assay: PMID 21991385]
- Vsig1 (located in plasma membrane) [direct assay: PMID 21991385]